Purine metabolism (salvage)

Organism: Theileria parva Muguga
Source: Library of Apicomplexan Metabolic Pathways (LAMP)

Enzymes:
- IMP dehydrogenase; EC Number: 1.1.1.205; Gene id: TP03_0220
- Ribonucleotide di-P reductase; EC Number: 1.17.4.1; Gene id: TP01_0725
- Ribonucleotide di-P reductase; EC Number: 1.17.4.1; Gene id: TP01_1196
- Ribonucleotide di-P reductase; EC Number: 1.17.4.1; Gene id: TP03_0528
- GMP reductase; EC Number: 1.7.1.7; Gene id: TP01_0363
- TRX reductase; EC Number: 1.8.1.9; Gene id: TP03_0110
- Purine nucleoside phosphorylase; EC Number: 2.4.2.1; Gene id: TP02_0437
- Purine nucleoside phosphorylase; EC Number: 2.4.2.1; Gene id: TP02_0438
- Purine nucleoside phosphorylase; EC Number: 2.4.2.1; Gene id: TP02_0439
- Purine nucleoside phosphorylase; EC Number: 2.4.2.1; Gene id: TP02_0440
- Adenosine kinase; EC Number: 2.7.1.20; Gene id: Missing in annotation
- Adenylate kinase; EC Number: 2.7.4.3; Gene id: TP01_0633
- Adenylate kinase; EC Number: 2.7.4.3; Gene id: TP02_0203
- Nucleoside-diphosphate kinase; EC Number: 2.7.4.6; Gene id: TP02_0422
- Guanylate kinase; EC Number: 2.7.4.8; Gene id: TP02_0576
- 3',5'-cyclic-nucleotide phosphodiesterase; EC Number: 3.1.4.17; Gene id: TP01_0664
- 3',5'-cyclic-nucleotide phosphodiesterase; EC Number: 3.1.4.17; Gene id: TP01_1200
- Adenosine deaminase; EC Number: 3.5.4.4; Gene id: Missing in annotation
- Inorganic diphosphatase; EC Number: 3.6.1.1; Gene id: TP02_0061
- Ecto-nucleoside triphosphate diphosphohydrolase; EC Number: 3.6.1.15; Gene id: TP03_0144
- Ecto-nucleoside triphosphate diphosphohydrolase; EC Number: 3.6.1.15; Gene id: TP03_0766
- Nucleoside-triphosphate pyrophosphatase; EC Number: 3.6.1.19; Gene id: TP03_0695
- Adenylosuccinate lyase; EC Number: 4.3.2.2; Gene id: TP03_0773
- Adenylate cyclase; EC Number: 4.6.1.1; Gene id: TP03_0241
- Guanylate cyclase; EC Number: 4.6.1.2; Gene id: TP02_0848
- Adenylosuccinate synthase; EC Number: 6.3.4.4; Gene id: TP04_0033
- GMP synthase; EC Number: 6.3.5.2; Gene id: TP01_0862

The purine nucleotides are not only required as components of nucleic acids, but also as cofactors of metabolic processes and as a source of energy (ATP). Apicomplexa cannot synthesise purine rings de novo and salvage them from host. The putative transporters involved in the uptake of purine bases and nucleosides from parasitophorous vacuole are present in apicomplexans including Toxoplasma gondii, Plasmodium falciparum and Cryptosporidium parvum.
Piroplasma species possess limited set of enzymes involved in the salvage and inter-conversions of purines. The main purine salvaged by Babesia species is adenosine and the activities of some of the enzymes catalysing inter-conversions to AMP and GMP are detected in very early studies of Babesia divergens [1]. Matias et al also demonstrated the capability of synthesising adenosine and hypoxanthine into AMP and GMP in Babesia bovis [2] although the enzyme hypoxanthine-xanthine-guanine phosphoribosyltransferase (HXGPRT) is absent in the genomes of these species. The enzymes required for the conversion of adenosine to AMP and IMP such as adenosine deaminase and adenosine kinase are present in B. bovis genome, but missing in the gene models of Theileria parva and Theileria annulata. The enzymes catalysing the conversion of IMP to GMP and AMP are present in all Piroplasma species.
The toxicities of adenosine or deoxyadenosine analogues were tested in vitro against B. bovis. The comparison of the toxicity results to mammalian cell lines showed that many compounds relatively non-toxic towards mammalian cells are toxic towards Babesia. This shows the significant variation between transport, metabolism and incorporation into nucleic acids between Babesia and mammals [3]. This may also suggest the dependence of Babesia on adenosine alone as a source of purine rings and the potential of it as a drug target.
Nucleoside catabolism

Sources and fates of metabolites:
- substrate Adenosine, from Host
- product dATP/dGTP, used in DNA replication
- substrate ATP/GTP, from Transcription, Many metabolic pathways
- substrate Glutamine, from Host
- product Glutamate, used in Glutamate metabolism
- substrate Aspartate, from Glutamate metabolism
- product Fumarate, used in Tricarboxylic acid (TCA) cycle
